Reaction: H2O + N6-(delta2-Isopentenyl)-adenine + Plantacyanin <-> Adenine + Reduced acceptor + 3-Methylbut-2-enal (SABIO-RK)
MetaNetX Reaction: MNXR132865

Zea mays: cytokinin dehydrogenase (EC 1.5.99.12), CKX1 (Q9T0N8). Source: Catalytic reaction of cytokinin dehydrogenase: preference fro quinones as electron acceptors (PMID 14965342).
  - H2O + N6-(delta2-Isopentenyl)-adenine + Plantacyanin => Adenine + Reduced acceptor + 3-Methylbut-2-enal; rate law Ternary Complex Mechanism; recombinant; pH 6.5, 37 °C; concentration(unknown compound) 4.5e-09 to 7.3e-07 M, concentration(N6-(delta2-Isopentenyl)-adenine) 0.00015 M, concentration(Plantacyanin) 0.0005 M, kcat 0.9 s^-1